Curated chemical-gene interactions, Comparative Toxicogenomics Database (part 2 of 3)
Organism: Mus musculus

- dorsomorphin inhibits the reaction [asperuloside promotes the reaction [the compound results in increased lipidation of MAP1LC3B protein]] (PMID 38348709)
- dorsomorphin inhibits the reaction [the compound results in increased lipidation of MAP1LC3B protein] (PMID 38348709)
- Mesna inhibits the reaction [the compound results in increased phosphorylation of MAPK8 protein] (PMID 19696094)
- fosaprepitant inhibits the reaction [the compound results in increased activity of MPO protein] (PMID 39378958)
- asperuloside inhibits the reaction [the compound results in increased phosphorylation of MTOR protein] (PMID 38348709)
- asperuloside inhibits the reaction [dorsomorphin promotes the reaction [the compound results in increased phosphorylation of MTOR protein]] (PMID 38348709)
- dorsomorphin inhibits the reaction [the compound results in increased phosphorylation of MTOR protein] (PMID 38348709)
- dorsomorphin promotes the reaction [the compound results in increased phosphorylation of MTOR protein] (PMID 38348709)
- [fosaprepitant co-treated with the compound] results in decreased expression of MYD88 protein (PMID 39378958)
- the compound promotes the reaction [NFE2L2 gene mutant form results in decreased expression of NQO1 protein] (PMID 27633142)
- NFE2L2 gene mutant form inhibits the reaction [the compound results in increased expression of NQO1 mRNA] (PMID 27633142)
- NFE2L2 gene mutant form promotes the reaction [the compound results in decreased expression of NQO1 protein] (PMID 27633142)
- NFE2L2 gene mutant form results in increased susceptibility to the compound (PMID 27633142)
- ganoderic acid A inhibits the reaction [the compound results in increased phosphorylation of NFKBIA protein] (PMID 30506662)
- 3-(4-hydroxyphenyl)-4,5-dihydro-5-isoxazoleacetic acid methyl ester inhibits the reaction [the compound results in increased expression of NGF protein] (PMID 20127836)
- the compound promotes the reaction [NGF results in increased expression of VEGFA mRNA] (PMID 18632792)
- VIP protein affects the reaction [the compound results in increased expression of NGF protein] (PMID 18299998)
- Donepezil inhibits the reaction [the compound results in increased expression of NLRP3 protein] (PMID 38825044)
- Fenofibrate inhibits the reaction [the compound results in increased expression of NLRP3 protein] (PMID 38278497)
- levocabastine inhibits the reaction [the compound results in increased expression of NLRP3 protein] (PMID 38278497)
- Fungal Polysaccharides inhibits the reaction [the compound results in increased expression of NOS2 protein] (PMID 29753871)
- TRPM2 protein affects the reaction [the compound results in decreased expression of NQO1 mRNA] (PMID 39952379)
- Fungal Polysaccharides inhibits the reaction [the compound results in decreased expression of OCLN protein] (PMID 32151603)
- coenzyme Q10 inhibits the reaction [the compound results in decreased expression of PCNA mRNA] (PMID 31557371)
- 5-(N-methyl-N-propargylaminomethyl)-8-hydroxyquinoline inhibits the reaction [the compound results in decreased expression of PER1 mRNA] (PMID 30760223)
- Fungal Polysaccharides inhibits the reaction [the compound results in decreased expression of PPARA protein] (PMID 29753871)
- asperuloside promotes the reaction [the compound results in increased phosphorylation of PRKAA1 protein] (PMID 38348709)
- Fungal Polysaccharides inhibits the reaction [the compound results in increased expression of PTGS2 protein] (PMID 29753871)
- the compound results in increased localization of and results in increased activity of RELA protein (PMID 22099998)
- Dexamethasone inhibits the reaction [the compound results in increased localization of and results in increased activity of RELA protein] (PMID 22099998)
- Donepezil inhibits the reaction [the compound results in increased expression of RELA protein] (PMID 38825044)
- ganoderic acid A inhibits the reaction [the compound results in increased phosphorylation of RELA protein] (PMID 30506662)
- REV1 protein results in decreased susceptibility to the compound (PMID 21068378)
- Fungal Polysaccharides inhibits the reaction [the compound results in decreased expression of RORC protein] (PMID 32151603)
- Levamisole inhibits the reaction [the compound results in decreased expression of RORC protein] (PMID 32151603)
- TRPM2 protein affects the reaction [the compound results in increased expression of S100A1 protein] (PMID 39952379)
- TRPM2 protein affects the reaction [the compound results in increased expression of S100B protein] (PMID 39952379)
- Carnitine inhibits the reaction [the compound results in increased expression of SIRT3 mRNA] (PMID 37863343)
- Dexrazoxane inhibits the reaction [the compound results in decreased expression of SLC40A1 protein] (PMID 37690746)
- Dexrazoxane inhibits the reaction [the compound results in decreased expression of SLC7A11 protein] (PMID 37690746)
- [Doxorubicin co-treated with the compound] results in increased expression of SOD1 protein (PMID 29228376)
- Plant Extracts inhibits the reaction [the compound results in decreased expression of SOD1 mRNA] (PMID 23542512)
- Flavonoids inhibits the reaction [the compound results in decreased expression of STAR mRNA] (PMID 39239657)
- Flavonoids inhibits the reaction [the compound results in decreased expression of STAR protein] (PMID 39239657)
- ganoderic acid C2 inhibits the reaction [the compound results in decreased expression of STAT3 mRNA] (PMID 37853057)
- [alpha-amyrin co-treated with beta-amyrin] inhibits the reaction [the compound results in increased expression of TACR1 protein] (PMID 18210232)
- TACR1 gene mutant form results in decreased susceptibility to the compound (PMID 10854767)
- Fungal Polysaccharides inhibits the reaction [the compound results in decreased expression of TBX21 protein] (PMID 32151603)
- Levamisole inhibits the reaction [the compound results in decreased expression of TBX21 protein] (PMID 32151603)
- TGFB1 protein results in decreased susceptibility to [the compound co-treated with Cisplatin co-treated with Melphalan co-treated with Thiotepa] (PMID 9509296)
- Fungal Polysaccharides inhibits the reaction [the compound results in decreased expression of TGFB3 protein] (PMID 32151603)
- Levamisole inhibits the reaction [the compound results in decreased expression of TGFB3 protein] (PMID 32151603)
- asperuloside inhibits the reaction [the compound results in decreased expression of THPO protein] (PMID 38348709)
- dorsomorphin inhibits the reaction [asperuloside inhibits the reaction [the compound results in decreased expression of THPO protein]] (PMID 38348709)
- Fungal Polysaccharides inhibits the reaction [the compound results in decreased expression of TJP1 protein] (PMID 32151603)
- Levamisole inhibits the reaction [the compound results in decreased expression of TJP1 protein] (PMID 32151603)
- Fungal Polysaccharides inhibits the reaction [the compound results in decreased expression of TLR2 mRNA] (PMID 32151603)
- Levamisole inhibits the reaction [the compound results in decreased expression of TLR2 mRNA] (PMID 32151603)
- the compound inhibits the reaction [Paraquat results in increased expression of TLR4 mRNA] (PMID 36031164)
- Donepezil inhibits the reaction [the compound results in increased expression of TLR4 protein] (PMID 38825044)
- Fenofibrate inhibits the reaction [the compound results in increased expression of TLR4 protein] (PMID 38278497)
- fosaprepitant inhibits the reaction [the compound results in increased expression of TLR4 protein] (PMID 39378958)
- Fungal Polysaccharides inhibits the reaction [the compound results in decreased expression of TLR4 mRNA] (PMID 32151603)
- levocabastine inhibits the reaction [the compound results in increased expression of TLR4 protein] (PMID 38278497)
- Fungal Polysaccharides inhibits the reaction [the compound results in decreased expression of TLR6 mRNA] (PMID 32151603)
- Levamisole inhibits the reaction [the compound results in decreased expression of TLR6 mRNA] (PMID 32151603)
- the compound inhibits the reaction [Paraquat results in increased expression of TLR9 mRNA] (PMID 36031164)
- Fungal Polysaccharides inhibits the reaction [the compound results in increased expression of TLR9 protein] (PMID 29753871)
- [the compound co-treated with Methotrexate co-treated with Fluorouracil] results in decreased expression of TNF protein (PMID 31651976)
- [the compound co-treated with Methylprednisolone] inhibits the reaction [Paraquat results in increased expression of TNF protein] (PMID 33737140)
- the compound inhibits the reaction [Paraquat results in increased expression of TNF mRNA] (PMID 36031164)
- Donepezil inhibits the reaction [the compound results in increased expression of TNF protein] (PMID 38825044)
- Fenofibrate inhibits the reaction [the compound results in increased expression of TNF protein] (PMID 38278497)
- Fungal Polysaccharides inhibits the reaction [the compound results in decreased expression of TNF mRNA] (PMID 32151603)
- Fungal Polysaccharides inhibits the reaction [the compound results in increased expression of TNF protein] (PMID 29753871)
- ganoderic acid A inhibits the reaction [the compound results in increased expression of TNF protein] (PMID 30506662)
- ganoderic acid C2 inhibits the reaction [the compound results in decreased expression of TNF mRNA] (PMID 37853057)
- ganoderic acid C2 inhibits the reaction [the compound results in decreased expression of TNF protein] (PMID 37853057)
- levocabastine inhibits the reaction [the compound results in increased expression of TNF protein] (PMID 38278497)
- TNF protein results in decreased susceptibility to the compound (PMID 12797522)
- TNF protein results in increased susceptibility to the compound (PMID 8634684)
- 5-(N-methyl-N-propargylaminomethyl)-8-hydroxyquinoline inhibits the reaction [the compound results in increased expression of TNFRSF19 mRNA] (PMID 30760223)
- Fenofibrate inhibits the reaction [the compound results in increased expression of TNNI3 protein] (PMID 38278497)
- levocabastine inhibits the reaction [the compound results in increased expression of TNNI3 protein] (PMID 38278497)
- the compound results in increased expression of and results in increased phosphorylation of TRP53 protein (PMID 39952379)
- TRP53 affects the susceptibility to the compound (PMID 10766175)
- TRPM2 protein affects the reaction [the compound results in increased phosphorylation of TRP53 protein] (PMID 39952379)
- ganoderic acid A inhibits the reaction [the compound results in decreased expression of TXN protein] (PMID 30506662)
- ganoderic acid A inhibits the reaction [the compound results in increased expression of TXNIP protein] (PMID 30506662)
- Mesna inhibits the reaction [the compound results in decreased expression of UPK2 mRNA] (PMID 27234646)
- Mesna inhibits the reaction [the compound results in decreased expression of UPK2 protein] (PMID 27234646)
- S-allylcysteine inhibits the reaction [the compound results in decreased expression of UPK2 mRNA] (PMID 27234646)
- S-allylcysteine inhibits the reaction [the compound results in decreased expression of UPK2 protein] (PMID 27234646)
- 3-cyanoalanine inhibits the reaction [[N,N,N',N'-tetrakis(2-pyridylmethyl)ethylenediamine co-treated with the compound] results in increased expression of USP5 protein] (PMID 29129814)
- [N,N,N',N'-tetrakis(2-pyridylmethyl)ethylenediamine co-treated with the compound] results in increased expression of USP5 protein (PMID 29129814)
- VIP affects the susceptibility to the compound (PMID 18299998)

Effects on cell and tissue processes:
- [the compound co-treated with Methylprednisolone] inhibits the reaction [[Paraquat affects 4-hydroxyproline metabolic process] which results in increased abundance of Hydroxyproline], in Serum (PMID 33737140)
- the compound results in increased acute inflammatory response, in Urinary Bladder (PMID 22099998)
- Dexamethasone inhibits the reaction [the compound results in increased acute inflammatory response], in Urinary Bladder (PMID 22099998)
- the compound results in increased alkaline phosphatase activity, in Serum (PMID 29753871)
- the compound results in increased alkaline phosphatase activity, in Liver (PMID 29753871)
- Fungal Polysaccharides inhibits the reaction [the compound results in increased alkaline phosphatase activity], in Serum (PMID 29753871)
- Fungal Polysaccharides inhibits the reaction [the compound results in increased alkaline phosphatase activity], in Liver (PMID 29753871)
- 5-(N-methyl-N-propargylaminomethyl)-8-hydroxyquinoline inhibits the reaction [the compound results in decreased anagen], in Animal Fur (PMID 30760223)
- the compound results in decreased anagen, in Animal Fur (PMID 30760223)
- [the compound co-treated with Methotrexate co-treated with Fluorouracil] results in decreased apical dendrite arborization, in CA1 Region, Hippocampal, CA3 Region, Hippocampal (PMID 31651976)
- the compound results in increased apoptotic chromosome condensation, in Heart (PMID 38278497)
- Fenofibrate inhibits the reaction [the compound results in increased apoptotic chromosome condensation], in Heart (PMID 38278497)
- levocabastine inhibits the reaction [the compound results in increased apoptotic chromosome condensation], in Heart (PMID 38278497)
- Calcitriol inhibits the reaction [the compound results in increased apoptotic process], in Hair Follicle, Keratinocytes (PMID 9764839)
- CD36 affects the reaction [the compound promotes the reaction [NAc-Sar-Gly-Val-(d-allo-Ile)-Thr-Nva-Ile-Arg-ProNEt results in increased apoptotic process]], in Endothelial Cells (PMID 16166447)
- the compound promotes the reaction [NAc-Sar-Gly-Val-(d-allo-Ile)-Thr-Nva-Ile-Arg-ProNEt results in increased apoptotic process], in Endothelial Cells (PMID 16166447)
- the compound results in increased apoptotic process, in Hair Follicle, Keratinocytes (PMID 9764839)
- the compound results in increased apoptotic process, in Limb Buds (PMID 8870961)
- the compound results in increased apoptotic process, in Endothelial Cells (PMID 10766175)
- the compound results in increased apoptotic process (PMID 10766175)
- the compound results in increased apoptotic process, in Lymphoid Tissue (PMID 12227071)
- the compound results in increased apoptotic process, in Spleen, Cells (PMID 18034189)
- the compound results in increased apoptotic process, in Thymocytes (PMID 18034189)
- the compound results in increased apoptotic process, in Connective Tissue Cells, Cell Line, Tumor (PMID 32846153)
- the compound results in increased apoptotic process, in Spleen (PMID 29168405)
- the compound results in increased apoptotic process, in Testis (PMID 39079574)
- FAS affects the reaction [the compound promotes the reaction [NAc-Sar-Gly-Val-(d-allo-Ile)-Thr-Nva-Ile-Arg-ProNEt results in increased apoptotic process]], in Endothelial Cells (PMID 16166447)
- Gly(14)-Humanin inhibits the reaction [the compound results in increased apoptotic process], in Testis (PMID 39079574)
- Mots-C peptide, mouse inhibits the reaction [the compound results in increased apoptotic process], in Testis (PMID 39079574)
- retinol palmitate inhibits the reaction [the compound results in increased apoptotic process], in Connective Tissue Cells, Cell Line, Tumor (PMID 32846153)
- TRP53 affects the reaction [the compound results in increased apoptotic process] (PMID 10766175)
- TRP53 affects the reaction [the compound results in increased apoptotic process], in Endothelial Cells (PMID 10766175)
- the compound affects aspartate catabolic process, in Serum (PMID 23542512)
- [the compound co-treated with Methotrexate co-treated with Fluorouracil] results in decreased basal dendrite arborization, in CA1 Region, Hippocampal, CA3 Region, Hippocampal (PMID 31651976)
- 3-cyanoalanine inhibits the reaction [CACNA1H protein affects the reaction [Zinc deficiency promotes the reaction [the compound results in increased behavioral response to chemical pain]]], in Urinary Bladder (PMID 29129814)
- [alpha-amyrin co-treated with beta-amyrin] inhibits the reaction [the compound results in increased behavioral response to chemical pain], in Urinary Bladder (PMID 16450293)
- CACNA1H protein affects the reaction [Zinc deficiency promotes the reaction [the compound results in increased behavioral response to chemical pain]], in Urinary Bladder (PMID 29129814)
- the compound results in increased behavioral response to chemical pain, in Urinary Bladder (PMID 16450293, 29129814)
- NNC 55-0396 inhibits the reaction [the compound results in increased behavioral response to chemical pain], in Urinary Bladder (PMID 29129814)
- [N,N,N',N'-tetrakis(2-pyridylmethyl)ethylenediamine co-treated with the compound] results in increased behavioral response to chemical pain, in Urinary Bladder (PMID 29129814)
- polaprezinc inhibits the reaction [the compound results in increased behavioral response to chemical pain], in Urinary Bladder (PMID 29129814)
- zinc chloride inhibits the reaction [the compound results in increased behavioral response to chemical pain], in Urinary Bladder (PMID 29129814)
- Zinc deficiency promotes the reaction [the compound results in increased behavioral response to chemical pain], in Urinary Bladder (PMID 29129814)
- the compound results in decreased catalase activity, in Ovary (PMID 39952379)
- [the compound results in decreased catalase activity] which results in decreased activity of CAT protein, in Ovary (PMID 39952379)
- the compound results in decreased cell growth, in Mammary Glands, Animal, Cell Line, Tumor (PMID 39426530)
- Dietary Fats inhibits the reaction [the compound results in decreased cell growth], in Mammary Glands, Animal, Cell Line, Tumor (PMID 39426530)
- [Dietary Fats results in decreased susceptibility to the compound] affects the reaction [the compound results in decreased cell growth], in Mammary Glands, Animal, Cell Line, Tumor (PMID 39426530)
- the compound results in decreased cell morphogenesis, in Spermatids (PMID 34715073)
- the compound results in decreased cell population proliferation, in Cornea (PMID 10766175)
- the compound results in decreased cell population proliferation, in Lymphocytes (PMID 9200187)
- asperuloside inhibits the reaction [the compound results in decreased cell proliferation in bone marrow], in Bone Marrow, Megakaryocytes (PMID 38348709)
- asperuloside inhibits the reaction [the compound results in decreased cell proliferation in bone marrow], in Bone Marrow, Erythrocytes (PMID 38348709)
- asperuloside inhibits the reaction [the compound results in decreased cell proliferation in bone marrow], in Bone Marrow, Granulocytes (PMID 38348709)
- CSF2 protein inhibits the reaction [the compound results in decreased cell proliferation in bone marrow], in Bone Marrow, Megakaryocytes (PMID 38348709)
- CSF2 protein inhibits the reaction [the compound results in decreased cell proliferation in bone marrow], in Bone Marrow, Erythrocytes (PMID 38348709)
- CSF2 protein inhibits the reaction [the compound results in decreased cell proliferation in bone marrow], in Bone Marrow, Granulocytes (PMID 38348709)
- the compound results in decreased cell proliferation in bone marrow, in Bone Marrow, Megakaryocytes (PMID 38348709)
- the compound results in decreased cell proliferation in bone marrow, in Bone Marrow, Erythrocytes (PMID 38348709)
- the compound results in decreased cell proliferation in bone marrow, in Bone Marrow, Granulocytes (PMID 38348709)
- the compound inhibits the reaction [Paraquat results in increased cellular extravasation], in Kidney (PMID 36031164)
- the compound results in decreased cellular metabolic process, in Connective Tissue Cells, Cell Line, Tumor (PMID 32846153)
- the compound results in decreased cellular metabolic process, in Thymus Gland, Cell Line, Tumor (PMID 33737021)
- retinol palmitate inhibits the reaction [the compound results in decreased cellular metabolic process], in Connective Tissue Cells, Cell Line, Tumor (PMID 32846153)
- the compound results in increased cellular response to DNA damage stimulus, in Blood (PMID 31479713, 32846153)
- retinol palmitate inhibits the reaction [the compound results in increased cellular response to DNA damage stimulus], in Blood (PMID 32846153)
- the compound results in increased collagen fibril organization, in Heart (PMID 38278497)
- Fenofibrate inhibits the reaction [the compound results in increased collagen fibril organization], in Heart (PMID 38278497)
- levocabastine inhibits the reaction [the compound results in increased collagen fibril organization], in Heart (PMID 38278497)
- the compound results in increased detection of oxidative stress, in Urinary Bladder (PMID 37690746)
- [the compound results in increased detection of oxidative stress] which results in increased abundance of Acrolein, in Urinary Bladder (PMID 37690746)
- [the compound results in increased detection of oxidative stress] which results in increased abundance of Malondialdehyde, in Urinary Bladder (PMID 37690746)
- [the compound results in increased detection of oxidative stress] which results in increased protein oxidation, in Urinary Bladder (PMID 37690746)
- Dexrazoxane inhibits the reaction [the compound results in increased detection of oxidative stress], in Urinary Bladder (PMID 37690746)
- Dexrazoxane inhibits the reaction [[the compound results in increased detection of oxidative stress] which results in increased protein oxidation], in Urinary Bladder (PMID 37690746)
- coenzyme Q10 inhibits the reaction [the compound results in decreased embryo development], in Oocytes (PMID 31557371)
- the compound results in decreased embryo development, in Oocytes (PMID 31557371)
- the compound affects erythrocyte differentiation, in Reticulocytes (PMID 32129080)
- [the compound affects erythrocyte differentiation] which affects erythrocyte homeostasis, in Reticulocytes (PMID 32129080)
- the compound affects estrogen metabolic process, in Serum (PMID 39952379)
- [the compound affects estrogen metabolic process] which results in decreased abundance of Estradiol, in Serum (PMID 39952379)
- asperuloside inhibits the reaction [the compound results in increased fat cell proliferation], in Bone Marrow (PMID 38348709)
- CSF2 protein inhibits the reaction [the compound results in increased fat cell proliferation], in Bone Marrow (PMID 38348709)
- the compound results in increased fat cell proliferation, in Bone Marrow (PMID 38348709)
- coenzyme Q10 inhibits the reaction [the compound results in decreased fertilization], in Oocytes (PMID 31557371)
- the compound results in decreased fertilization, in Oocytes (PMID 31557371, 39079574)
- Gly(14)-Humanin inhibits the reaction [the compound results in decreased fertilization], in Oocytes (PMID 39079574)
- Mots-C peptide, mouse inhibits the reaction [the compound results in decreased fertilization], in Oocytes (PMID 39079574)
- the compound results in decreased fructose biosynthetic process, in Semen (PMID 39239657)
- Flavonoids inhibits the reaction [the compound results in decreased fructose biosynthetic process], in Semen (PMID 39239657)
- [the compound affects ovarian follicle development] which results in decreased germinal vesicle, in Ovarian Follicle (PMID 35429547)
- the compound results in decreased glutathione biosynthetic process, in Liver (PMID 29753871)
- Fungal Polysaccharides inhibits the reaction [the compound results in decreased glutathione biosynthetic process], in Liver (PMID 29753871)
- the compound affects glutathione metabolic process, in Liver (PMID 23542512)
- the compound affects glutathione metabolic process, in Thymus Gland (PMID 29168405)
- the compound affects glutathione metabolic process, in Spleen (PMID 29168405)
- the compound affects glutathione metabolic process, in Heart (PMID 38278497)
- the compound affects glutathione metabolic process, in Ovary (PMID 39952379)
- [the compound affects glutathione metabolic process] which results in decreased abundance of Glutathione, in Thymus Gland (PMID 29168405)
- [the compound affects glutathione metabolic process] which results in decreased abundance of Glutathione, in Spleen (PMID 29168405)
- [the compound affects glutathione metabolic process] which results in decreased abundance of Glutathione, in Heart (PMID 38278497)
- [the compound affects glutathione metabolic process] which results in decreased abundance of Glutathione, in Ovary (PMID 39952379)
- TRPM2 protein affects the reaction [[the compound affects glutathione metabolic process] which results in decreased abundance of Glutathione], in Ovary (PMID 39952379)
- the compound results in decreased glutathione peroxidase activity, in Liver (PMID 29753871)

Compound: Cyclophosphamide (MeSH D003520)
